Module: Pyridoxal phosphate biosynthesis, R5P + glyceraldehyde-3P + glutamine => pyridoxal-P
KEGG module M00916
Class: Pathway modules > Metabolism of cofactors and vitamins > Cofactor and vitamin metabolism

Reaction steps
1) D-Ribose 5-phosphate + D-Glyceraldehyde 3-phosphate + L-Glutamine => Pyridoxal phosphate. D-Ribose 5-phosphate + D-Glyceraldehyde 3-phosphate + L-Glutamine <=> Pyridoxal phosphate + L-Glutamate + 3 H2O + Orthophosphate (R10089, EC 4.3.3.6); catalysed by pyridoxal 5'-phosphate synthase pdxS subunit (pdxS, pdx1, K06215), pyridoxal 5'-phosphate synthase pdxT subunit (pdxT, pdx2, K08681). Genes: budding yeast SNZ3, SNZ1, SNZ2, SNO3, SNO1, SNO2; Arabidopsis PDX1.1, PDX1.2, RSR4, PDX2.

Required orthologs, block by block
1) complex of pyridoxal 5'-phosphate synthase pdxS subunit (pdxS, pdx1, K06215) + pyridoxal 5'-phosphate synthase pdxT subunit (pdxT, pdx2, K08681)

Logical definition
K06215+K08681

Pathways
  Vitamin B6 metabolism (map00750)
  Metabolic pathways (map01100)
  Biosynthesis of cofactors (map01240)

References
  Fitzpatrick TB et al. Two independent routes of de novo vitamin B6 biosynthesis: not that different after all. Biochem J 407:1-13 (2007) doi:10.1042/BJ20070765
  Raschle T et al. On the two components of pyridoxal 5'-phosphate synthase from Bacillus subtilis. J Biol Chem 280:32291-300 (2005) doi:10.1074/jbc.M501356200
  Tambasco-Studart M et al. Vitamin B6 biosynthesis in higher plants. Proc Natl Acad Sci U S A 102:13687-92 (2005) doi:10.1073/pnas.0506228102
